Thiamine diphosphate biosynthesis in Staphylococcus epidermidis (strain ATCC 35984 / DSM 28319 / BCRC 17069 / CCUG 31568 / BM 3577 / RP62A)

Class: Cofactor biosynthesis

Member: Aminopyrimidine aminohydrolase, gene tenA (SERP1701), UniProt Q5HMC7, EC 3.5.99.2
  4-amino-5-aminomethyl-2-methylpyrimidine + H2O = 4-amino-5-hydroxymethyl-2-methylpyrimidine + NH4(+) [RHEA:31799]
  thiamine + H2O = 5-(2-hydroxyethyl)-4-methylthiazole + 4-amino-5-hydroxymethyl-2-methylpyrimidine + H(+) [RHEA:17509]
  Function: Catalyzes an amino-pyrimidine hydrolysis reaction at the C5' of the pyrimidine moiety of thiamine compounds, a reaction that is part of a thiamine salvage pathway. Thus, catalyzes the conversion of 4-amino-5-aminomethyl-2-methylpyrimidine to 4-amino-5-hydroxymethyl-2-methylpyrimidine (HMP). Is also able to catalyze the hydrolytic cleavage of thiamine; however, this thiaminase activity may not be physiologically relevant. Therefore, is probably involved in the regeneration of the thiamine pyrimidine from thiamine degraded products present in the environment, rather than in thiamine degradation.
  Evidence for the pathway: by similarity
Member: Thiazole synthase, gene thiG (SERP2073), UniProt Q5HLB4, EC 2.8.1.10
  [ThiS sulfur-carrier protein]-C-terminal-Gly-aminoethanethioate + 2-iminoacetate + 1-deoxy-D-xylulose 5-phosphate = [ThiS sulfur-carrier protein]-C-terminal Gly-Gly + 2-[(2R,5Z)-2-carboxy-4-methylthiazol-5(2H)-ylidene]ethyl phosphate + 2 H2O + H(+) [RHEA:26297]
  Location: Cytoplasm
  Function: Catalyzes the rearrangement of 1-deoxy-D-xylulose 5-phosphate (DXP) to produce the thiazole phosphate moiety of thiamine. Sulfur is provided by the thiocarboxylate moiety of the carrier protein ThiS. In vitro, sulfur can be provided by H(2)S.
  Evidence for the pathway: by sequence model
Member: Probable tRNA sulfurtransferase, gene thiI (SERP1279), UniProt Q5HNJ0, EC 2.8.1.4
  [ThiI sulfur-carrier protein]-S-sulfanyl-L-cysteine + a uridine in tRNA + 2 reduced [2Fe-2S]-[ferredoxin] + ATP + H(+) = [ThiI sulfur-carrier protein]-L-cysteine + a 4-thiouridine in tRNA + 2 oxidized [2Fe-2S]-[ferredoxin] + AMP + diphosphate [RHEA:24176]
  [ThiS sulfur-carrier protein]-C-terminal Gly-Gly-AMP + S-sulfanyl-L-cysteinyl-[cysteine desulfurase] + AH2 = [ThiS sulfur-carrier protein]-C-terminal-Gly-aminoethanethioate + L-cysteinyl-[cysteine desulfurase] + A + AMP + 2 H(+) [RHEA:43340]
  Location: Cytoplasm
  Function: Catalyzes the ATP-dependent transfer of a sulfur to tRNA to produce 4-thiouridine in position 8 of tRNAs, which functions as a near-UV photosensor. Also catalyzes the transfer of sulfur to the sulfur carrier protein ThiS, forming ThiS-thiocarboxylate. This is a step in the synthesis of thiazole, in the thiamine biosynthesis pathway. The sulfur is donated as persulfide by IscS.
  Evidence for the pathway: by sequence model

Sub-pathway: 4-methyl-5-(2-phosphoethyl)-thiazole from 5-(2-hydroxyethyl)-4-methylthiazole
Step 1 of 1: Hydroxyethylthiazole kinase, gene thiM (SERP1699), UniProt Q5HMC9, EC 2.7.1.50
  5-(2-hydroxyethyl)-4-methylthiazole + ATP = 4-methyl-5-(2-phosphooxyethyl)-thiazole + ADP + H(+) [RHEA:24212]
  Cofactors: Mg(2+)
  Evidence for the pathway: by sequence model

Sub-pathway: thiamine phosphate from 4-amino-2-methyl-5-diphosphomethylpyrimidine and 4-methyl-5-(2-phosphoethyl)-thiazole
Step 1 of 1: Thiamine-phosphate synthase, gene thiE (SERP1698), UniProt Q5HMD0, EC 2.5.1.3
  2-[(2R,5Z)-2-carboxy-4-methylthiazol-5(2H)-ylidene]ethyl phosphate + 4-amino-2-methyl-5-(diphosphooxymethyl)pyrimidine + 2 H(+) = thiamine phosphate + CO2 + diphosphate [RHEA:47844]
  2-(2-carboxy-4-methylthiazol-5-yl)ethyl phosphate + 4-amino-2-methyl-5-(diphosphooxymethyl)pyrimidine + 2 H(+) = thiamine phosphate + CO2 + diphosphate [RHEA:47848]
  4-methyl-5-(2-phosphooxyethyl)-thiazole + 4-amino-2-methyl-5-(diphosphooxymethyl)pyrimidine + H(+) = thiamine phosphate + diphosphate [RHEA:22328]
  Cofactors: Mg(2+)
  Function: Condenses 4-methyl-5-(beta-hydroxyethyl)thiazole monophosphate (THZ-P) and 2-methyl-4-amino-5-hydroxymethyl pyrimidine pyrophosphate (HMP-PP) to form thiamine monophosphate (TMP).
  Evidence for the pathway: by sequence model
